Regulated entity: MTHFR
Type: protein
Organism: Homo sapiens
Identifier: P42898
Protein name: Methylenetetrahydrofolate reductase (NADPH)

Curated causal relations that act on it:
JUN (Transcription factor Jun) up-regulates MTHFR (indirect).
  Evidence (PMID 18065414; Homo sapiens): The induction of MTHFR was also observed after overexpression of inositol-requiring enzyme-1 (IRE1) and was inhibited by a dominant-negative mutant of IRE1. Because IRE1 triggers c-Jun signaling, we examined the possible involvement of c-Jun in up-regulation of MTHFR. Transfection of c-Jun and two activators of c-Jun (LiCl and sodium valproate) increased MTHFR expression

CyclinB/CDK1 (complex: CDK1, CCNB1) down-regulates the activity of MTHFR by phosphorylation at Thr34 (KDSSRCStPGLDPER).
  Evidence (PMID 24769206; Homo sapiens, HEK-293 cell, HeLa cell): We have demonstrated that MTHFR is phosphorylated on T34by CDK1/Cyclin B1 in vivo and this phosphorylation peaks duringmitosis and decreases its enzymatic activity.